PCK1 phosphoenolpyruvate carboxykinase and protein kinase activites and their regulation by acetylation (EP300), deacetylation (SIRT1) and phosphorylation (AKT1) (Human)
Organism: Homo sapiens
Type: Gene Ontology causal activity model

Activities:
1. protein serine/threonine kinase activity, enabled by AKT1 [PMID 32322062]
   input: PCK1 [PMID 32322062]
   occurs in: cytosol [PMID 21045808]
   part of: positive regulation of protein localization to endoplasmic reticulum [PMID 32322062]
   directly negatively regulates (-) step 6 (PCK1 phosphoenolpyruvate carboxykinase (GTP) activity) [PMID 32322062]; step 5 (PCK1 phosphoenolpyruvate carboxykinase (GTP) activity) [PMID 32322062]
   directly positively regulates (+) step 2 (PCK1 protein serine kinase activity (using GTP as donor)) [PMID 32322062]
2. protein serine kinase activity (using GTP as donor), enabled by PCK1 [PMID 32322062]
   input: INSIG1 [PMID 32322062]; INSIG2 [PMID 32322062]
   occurs in: endoplasmic reticulum [PMID 32322062]
   part of: positive regulation of lipid biosynthetic process [PMID 32322062]
3. protein-lysine-acetyltransferase activity, enabled by EP300 [PMID 30193097]
   input: PCK1 [PMID 30193097]
   occurs in: cytosol [PMID 12929931]
   part of: negative regulation of gluconeogenesis [PMID 30193097]
   directly negatively regulates (-) step 6 (PCK1 phosphoenolpyruvate carboxykinase (GTP) activity) [PMID 30193097]
   directly positively regulates (+) step 5 (PCK1 phosphoenolpyruvate carboxykinase (GTP) activity) [PMID 30193097]
4. NAD-dependent protein lysine deacetylase activity, enabled by SIRT1 [PMID 30193097]
   input: PCK1 [PMID 30193097]
   occurs in: cytosol [PMID 20027304]
   part of: positive regulation of gluconeogenesis [PMID 30193097]
   directly negatively regulates (-) step 5 (PCK1 phosphoenolpyruvate carboxykinase (GTP) activity) [PMID 30193097]
   directly positively regulates (+) step 6 (PCK1 phosphoenolpyruvate carboxykinase (GTP) activity) [PMID 30193097]
5. phosphoenolpyruvate carboxykinase (GTP) activity, enabled by PCK1 [PMID 30193097]
   phosphonatoenolpyruvate => oxaloacetate(2-) [PMID 30193097]
   occurs in: cytosol [PMID 32322062]
   part of: tricarboxylic acid metabolic process [PMID 30193097]
6. phosphoenolpyruvate carboxykinase (GTP) activity, enabled by PCK1 [PMID 30193097]
   oxaloacetate(2-) => phosphonatoenolpyruvate [PMID 30193097]
   occurs in: cytosol [PMID 32322062]
   part of: gluconeogenesis [PMID 30193097]

Gene products: AKT1, EP300, INSIG1, INSIG2, PCK1, SIRT1